IDI1
Organism: Homo sapiens
Identifier: Q13907
Protein name: Isopentenyl-diphosphate Delta-isomerase 1

Regulation collected from pathway and interaction resources:
1. Signalling regulators without a cited paper, each acts on IDI1: CHEK1 [PhosphoSite, iPTMnet]
2. FOXP3 (Forkhead box protein P3) regulates transcription of IDI1 [HTRIdb; PMID 20554955]
3. MYC (Myc proto-oncogene protein) regulates transcription of IDI1 [HTRIdb; PMID 18414489]
4. Phosphorylation at Ser55 by CHEK1 [PhosphoSite]
5. Phosphorylation at Ser112 by CHEK1 [PhosphoSite]

Intercellular roles and location: intracellular, receptor